(+)-Pimaric acid
KEGG compound C09159
Also called: Dextropimaric acid

Properties:
* Formula: C20H30O2
* Exact mass: 302.2246
* Mol weight: 302.451

Classification:
* Phytochemical compounds > Terpenoids > Diterpenoids (C20) > Pimaranes

Cross-references:
* CAS: 127-27-5
* PubChem: 11351
* ChEBI: 39
* KNApSAcK: C00003468
* 3DMET: B02728
* NIKKAJI: J5.391K
